Automatic matches of the figure's words to Homo sapiens gene names (unchecked): HIF1A, PDK1, BNIP3

Paper: PMC9240796
Pathway figure: Pharmacological inhibition of sphingolipid synthesis reduces ferroptosis by stimulating the HIF-1 pathway
